Candidate Homo sapiens genes, from OCR of the figure and alias matching: TGFBR1, TGFBR2, SMAD3, SMAD2, SMAD4, MDM2

Caption: (A) Simplified schematic of the transforming growth factor beta (TGF-β) pathway. The ligand TGF-β (GeneCards ID: TGFB), binds its heterodimeric receptor (GeneCards ID: TGFBR1 and TGFBR2), resulting in the downstream activation of the signal transducing and transcriptional modulating SMAD cascade (GeneCards IDs: SMAD2, 3, and 4), subsequently followed by the transcriptional upregulation of SMAD-dependent genes. The TGF-β pathway-activating ligand is labelled in green, while the TGF-β pathway inhibiting pharmaceutical (RepSox) is labelled in red. (B) Simplified schematic of the tumor necrosis factor alpha (TNF-α) pathway. The ligand TNF-α (GeneCards ID: TNF) binds its trimeric receptor, consisting of tumor necrosis factor receptor superfamily members 1A and 1B proteins (GeneCards IDs: TNFRSF1A or TNFRSF1B), resulting in the downstream phosphorylation of the IκB kinase (IKK) complex, consisting of α/IKK-α (GeneCards ID: CHUK), β/IKK-β (GeneCards ID: IKBKB), and γ/IKK-γ (GeneCards ID: IKBKG). The IKK complex then activates the NF-κβ protein complex consisting of IκΒα/ nuclear factor of kappa light polypeptide gene enhancer in B-cells inhibitor, alpha (GeneCards ID: NFKBIA), p50/ Nuclear Factor NF-Kappa-B P50 Subunit (GeneCards ID: NFKB1), and p65/Nuclear Factor NF-Kappa-B P65 Subunit (GeneCards ID: RELA), through phosphorylation and release of IκΒα. The liberated p50/65 complex then transports to the nucleus followed by the transcriptional upregulation of proinflammatory target genes. The TNF-α pathway-activating ligand is labelled in green, while the TNF-α pathway inhibiting pharmaceutical (BAY11–7082) is labelled in red. (C) Simplified schematic of p53 pathway activation induced by Nutlin-3. Nutlin-3 selectively inhibits the interaction between the ubiquitin-protein ligase called mouse double minute 2 (MDM2) homolog (GeneCard ID: MDM2), and tumor protein p53 (GeneCard ID: TP53), resulting in p53 pathway activation. The p53 pathway inhibiting pharmaceutical (Nutlin-3) is labelled in red.
Paper: Simultaneous examination of cellular pathways using multiplex hextuple luciferase assaying. Alejandro Sarrion-Perdigones, et al. Curr Protoc Mol Biol. ;131(1):e122-e122. PMC7806208, F5
Pathway figure: Pathway schematics of pharmaceutical and ligand interventions of three signaling pathways known to be active in mammalian A549 cells
